RPA4 (replication protein A4, 30kDa)
Signalling relations curated in SPIKE. Organism: Homo sapiens.

Member of: DNA Replication Factor A (complex)